Causal activity model. Organism: Danio rerio.

1. activity of tbx2a [genetic interaction: PMID 34358225]
   is causally upstream of or within enteric nervous system development [genetic interaction: PMID 34358225]
2. activity of tbx2b [genetic interaction: PMID 34358225]
   is causally upstream of or within enteric nervous system development [genetic interaction: PMID 34358225]
3. activity of slc8a1a [genetic interaction: PMID 34358225]
   is causally upstream of or within enteric nervous system development [genetic interaction: PMID 34358225]
4. activity of slc8a1b [genetic interaction: PMID 34358225]
   is causally upstream of or within enteric nervous system development [genetic interaction: PMID 34358225]
5. activity of mapk8a [genetic interaction: PMID 34358225]
   is causally upstream of or within enteric nervous system development [genetic interaction: PMID 34358225]
6. activity of mapk8b [genetic interaction: PMID 34358225]
   is causally upstream of or within enteric nervous system development [genetic interaction: PMID 34358225]
7. activity of gnl1 [genetic interaction: PMID 34358225]
   is causally upstream of or within enteric nervous system development [genetic interaction: PMID 34358225]
8. activity of ret [genetic interaction: PMID 34358225]
   is causally upstream of or within enteric nervous system development [genetic interaction: PMID 34358225]
9. activity of tubb5 [genetic interaction: PMID 34358225]
   is causally upstream of or within enteric nervous system development [genetic interaction: PMID 34358225]
10. activity of ufd1l [mutant phenotype: PMID 34358225]
   is causally upstream of or within enteric nervous system development [mutant phenotype: PMID 34358225]

Gene products: gnl1, mapk8a, mapk8b, ret, slc8a1a, slc8a1b, tbx2a, tbx2b, tubb5, ufd1l

Model: enteric nervous system development enabled by tbx2a (D. rerio)